Rutoside (INN)
KEGG drug D08499
Also called: Rutin; Venoruton (TN)

Properties
- Formula: C27H30O16
- Exact mass: 610.1534
- Mol weight: 610.52

Efficacy
- Vascular protectant

Classification
- Anatomical Therapeutic Chemical (ATC) classification > C CARDIOVASCULAR SYSTEM > C05 VASOPROTECTIVES > C05C CAPILLARY STABILIZING AGENTS > C05CA Bioflavonoids > C05CA01 Rutoside
- Risk category of Japanese OTC drugs > Third-class OTC drugs > Inorganic and organic chemicals > Rutin

Comment
- Bioflavonoid
- Drug acting on the complex of varicose symptoms
- Same as: C05625
- ATC code: C05CA01
- Chemical structure group: DG00302

Cross-references
- CAS: 153-18-4
- PubChem: 96025184
- ChEBI: 28527
- PDB-CCD: RUT[PDBj]
- LigandBox: D08499
- NIKKAJI: J818D
